ribitol + NADP(+) = D-ribose + NADPH + H(+)
Rhea reaction RHEA:59932

Participants:
- ribitol: CHEBI:15963; formula C5H12O5, charge 0; SMILES OC[C@@H](O)[C@@H](O)[C@@H](O)CO
- NADP(+) [NADP(3−)]: CHEBI:58349; formula C21H25N7O17P3, charge -3; SMILES NC(=O)c1ccc[n+]([C@@H]2O[C@H](COP(=O)([O-])OP(=O)([O-])OC[C@H]3O[C@@H](n4cnc5c(N)ncnc54)[C@H](OP(=O)([O-])[O-])[C@@H]3O)[C@@H](O)[C@H]2O)c1
- D-ribose [D-ribofuranose]: CHEBI:47013; formula C5H10O5, charge 0; SMILES OC[C@H]1OC(O)[C@H](O)[C@@H]1O
- NADPH [NADPH(4−)]: CHEBI:57783; formula C21H26N7O17P3, charge -4; SMILES NC(=O)C1=CN([C@@H]2O[C@H](COP(=O)([O-])OP(=O)([O-])OC[C@H]3O[C@@H](n4cnc5c(N)ncnc54)[C@H](OP(=O)([O-])[O-])[C@@H]3O)[C@@H](O)[C@H]2O)C=CC1
- H(+) [hydron]: CHEBI:15378; formula H, charge 1; SMILES [H+]
Reaction SMILES (left to right): OC[C@@H](O)[C@@H](O)[C@@H](O)CO.NC(=O)C1=CC=C[N+]([C@@H]2O[C@H](COP(=O)([O-])OP(=O)([O-])OC[C@H]3O[C@@H](N4C=NC5=C4N=CN=C5N)[C@H](OP(=O)([O-])[O-])[C@@H]3O)[C@@H](O)[C@H]2O)=C1>>OC[C@H]1OC(O)[C@H](O)[C@@H]1O.NC(=O)C1=CN([C@@H]2O[C@H](COP(=O)([O-])OP(=O)([O-])OC[C@H]3O[C@@H](N4C=NC5=C4N=CN=C5N)[C@H](OP(=O)([O-])[O-])[C@@H]3O)[C@@H](O)[C@H]2O)C=CC1.[H+]
Status: approved, chemically balanced.
Specific form of: an alditol + NADP(+) = an aldose + NADPH + H(+) (RHEA:12789)

Enzymes curated in Swiss-Prot (6 proteins, 6 organisms):
- Homo sapiens (Human): AKR1B1, Aldo-keto reductase family 1 member B1 (P15121; experimental; PMID:4402695)
- Bos taurus (Bovine): AKR1B1, Aldo-keto reductase family 1 member B1 (P16116; by similarity)
- Mus musculus (Mouse): Akr1b1, Aldo-keto reductase family 1 member B1 (P45376; by similarity)
- Oryctolagus cuniculus (Rabbit): AKR1B1, Aldo-keto reductase family 1 member B1 (P15122; by similarity)
- Rattus norvegicus (Rat): Akr1b1, Aldo-keto reductase family 1 member B1 (P07943; by similarity)
- Sus scrofa (Pig): AKR1B1, Aldo-keto reductase family 1 member B1 (P80276; by similarity)

Literature: PMID:4402695
